CSE2 (SGD:S000005293)
Organism: Saccharomyces cerevisiae S288C
Type: Gene Ontology causal activity model

Annotated activities:
- CSE2 acts in positive regulation of transcription by RNA polymerase II [PMID 9891034]
- CSE2 acts in RNA polymerase II preinitiation complex assembly [PMID 19077037]
- CSE2 acts in negative regulation of transcription by RNA polymerase II [PMID 11470794]
- CSE2 has structural molecule activity [PMID 19077037]
- CSE2 has transcription coactivator activity [PMID 19077037]
Other statements:
- CSE2 (located in cytosol) [PMID 22932476]
- CSE2 (located in nucleus) [PMID 22932476]
- CSE2 (part of core mediator complex) [PMID 9812975]